LINC00656 (Homo sapiens): relations recorded in Comparative Toxicogenomics Database

LINC00656 is affected by valproic acid [PMID 29154799].